Relations of Homo sapiens FCHO1 in Comparative Toxicogenomics Database, through Pathway Commons
Pathway Commons computed the links between genes from records about chemicals. Many just mean that two genes share a chemical or a treatment in the cited papers.

FCHO1 has its expression controlled by TP53 [PMID 19946333].
FCHO1 is affected by Copper [PMID 20971185]; Lactic Acid [PMID 30851411]; N(alpha)-methyl-L-tryptophan [PMID 31054353]; aflatoxin B1 [PMID 30157460]; benzo[a]pyrene [PMID 27901495]; benzo[e]pyrene [PMID 30157460]; cadmium atom [PMID 35301059]; cisplatin [PMID 27392435]; methapyrilene [PMID 30157460]; niclosamide [PMID 36318118]; ozone [PMID 35430440]; picoxystrobin [PMID 33512557]; valproic acid [PMID 29154799].